Organism: Homo sapiens

Regulation collected from pathway and interaction resources:
- NR1I2 (Nuclear receptor subfamily 1 group I member 2) induces transcription of [this gene product] [HTRI, HTRIdb, DoRothEA confidence D; PMID 19129222]

Intercellular roles and location: intracellular, receptor, transmembrane

Target: WSCD2
Identifier: Q2TBF2
Protein name: Sialate:O-sulfotransferase 2